Complex: Aqp4-alpha-syntrophin complex, retinal Mueller cells
Organism: Rattus norvegicus
Source: CORUM 5.0

Subunits:
1. Aqp4
2. Snta1